Pathway figure: Targeting CCR3/CCL7-induced migration for PCa therapy
Paper: Fat lure: adipocytes attract cancer cells out of the prostate. Alexandra M. Blee, et al. Transl Cancer Res. 2016 Jun;5(Suppl 1):S123-S125. PMC6343837, F1
Automatic matches of the figure's words to Homo sapiens gene names (unchecked): FLVCR1, CCL7, CCR3

Caption: Targeting CCR3/CCL7-induced migration for PCa therapy. CCL7 secreted by mature adipocytes under obese conditions stimulates PCa cell migration. Laurent et al. demonstrate that this migration can be blocked by monoclonal antibodies for CCR3 or CCL7, or by chemical inhibition of CCR3. This chemokine signaling pathway represents a promising therapeutic target for PCa treatment.
